Sterol 14-demethylase (CYP51G1, UniProt Q9SAA9)

Organism: Arabidopsis thaliana
Cofactors: Heme
EC: 1.14.14.154

Reactions catalysed
Lanosterol + 3 [Reduced NADPH---hemoprotein reductase] + 3 Oxygen => 4,4-Dimethylcholesta-8,14,24-trienol + 3 [Oxidized NADPH---hemoprotein reductase] + Formic acid + 4 Water
Obtusifoliol + 3 [Reduced NADPH---hemoprotein reductase] + 3 Oxygen => δ 8,14 -Sterol + Formic acid + 3 [Oxidized NADPH---hemoprotein reductase] + 4 Water

Function
Involved in sterol biosynthesis. Catalyzes the 14-alpha demethylation of obtusifoliol to 4 alpha-methyl-5 alpha-ergosta-8,14,24(28)-trien-3 beta-ol.